# Fosthietan
KEGG compound C18999

[Properties]
* Formula: C6H12NO3PS2
* Exact mass: 240.9996
* Mol weight: 241.27

[Classification]
* Pesticides > Obsolete pesticides > Insecticides > Organophosphorus insecticides

[Cross-references]
* CAS: 21548-32-3
* PubChem: 124489671
